Enzyme: (-)-kolavenyl diphosphate synthase
EC 5.5.1.28
Class: Isomerases > Intramolecular lyases > Intramolecular lyases (only sub-subclass identified to date)
Systematic name: (-)-kolavenyl diphosphate lyase (ring-opening)
Also called: SdKPS; TwTPS14; TwTPS10/KPS; SdCPS2; clerodienyl diphosphate synthase; CLPP

## Reaction
* geranylgeranyl diphosphate = (-)-kolavenyl diphosphate

## Reactions in KEGG
* Geranylgeranyl diphosphate <=> (-)-Kolavenyl diphosphate (R11869)

## Substrates
* geranylgeranyl diphosphate

## Products
* (-)-kolavenyl diphosphate

## Pathways
* Diterpenoid biosynthesis (map00904)
* Biosynthesis of secondary metabolites (map01110)

## Comment
* Isolated from the hallucinogenic plant Salvia divinorum (seer's sage) and the medicinal plant Tripterygium wilfordii (thunder god vine).

## Orthologs
* (-)-kolavenyl diphosphate synthase (K22948)

## History
* EC 5.5.1.28 created 2017

## References
* Hansen NL et al. The terpene synthase gene family in Tripterygium wilfordii harbors a labdane-type diterpene synthase among the monoterpene synthase TPS-b subfamily. Plant J 89:429-441 (2017) PMID:27801964
* Chen X et al. A (-)-kolavenyl diphosphate synthase catalyzes the first step of salvinorin A biosynthesis in Salvia divinorum. J Exp Bot 68:1109-1122 (2017) PMID:28204567
